rpsB-tsf
Escherichia coli K-12 MG1655, RegulonDB 14.5

Location: 189712-191708, forward strand
Promoter sequences: the transcription start is the capital letter

Genes in order:
1. tff (b4414): putative small RNA T44
2. rpsB (b0169): 30S ribosomal subunit protein S2
3. tsf (b0170): protein chain elongation factor EF-Ts

Transcription units:
- tff, rpsB, tsf, from promoter rpsBp (sigma70), start 0 from tff, sequence tgctgtacacagcgccaacaattattggtgtccacgacgtatttgtggtataaagcgcgcCggacttccgatccatttcgt; repressed by ppGpp, RpsB; ends at a mapped terminator. Unrated evidence, PMID 6272196.
